Regulon: ArgR regulon
Organism: Streptococcus uberis 0140J
Source: RegPrecise 3
Regulator type: Transcription factor
Regulation mode: repressor, activator
Size: 11 genes in 7 operons
Method: comparative genomics reconstruction; positions are relative to the first gene's start codon
Biological process: Arginine biosynthesis; Arginine degradation
Effector: Arginine
Regulator family: ArgR
Regulator locus tag: SUB1330, SUB1788, SUB1272
Regulog: ArgR - Streptococcaceae

Regulated operons:
- arcB-arcD-arcT-arcC. Site: AATGAATACATTTGAAAT at -103 (score 4.4). Genes: arcB (SUB1327): Ornithine carbamoyltransferase (EC 2.1.3.3); arcD (SUB1326): Arginine/ornithine antiporter; arcT (SUB1325): acetylornithine deacetylase/Succinyl-diaminopimelate desuccinylase; arcC (SUB1324): Carbamate kinase (EC 2.7.2.2).
- arcA. Sites: AATTTATAACTATAAATT at -233 (score 4.5); TTTTTATAAAGATGCATT at -174 (score 4.4). Genes: arcA (SUB1328): Arginine deiminase (EC 3.5.3.6).
- argS. Site: ATTGTATAATTATCCTCT at -269 (score 4.7). Genes: argS (SUB1789): Arginyl-tRNA synthetase (EC 6.1.1.19).
- argR1. Site: AGAGGATAATTATACAAT at -32 (score 5.7). Genes: argR1 (SUB1788): Arginine metabolism transcriptional regulator ArgR, ArgR family.
- artP. Sites: ACGGTATAAAAATACATT at -57 (score 4.6); GGAGAATAAATATTCTAT at -16 (score 4.7). Genes: artP (SUB0688): Arginine ABC transporter, substrate-binding protein.
- artP. Sites: TAGGTATAATTATTCATT at -80 (score 4.9); ATTGAATAATTATGTTAT at -50 (score 4.7). Genes: artP (SUB0638): Arginine ABC transporter, substrate-binding protein.
- argG-argH. Sites: TAAGAATAAATATACATA at -159 (score 5.6); TTAGAATAAAAATACCAA at -85 (score 4.8); TTTAAATAATTATACGTT at -56 (score 4.5). Genes: argG (SUB1669): Argininosuccinate synthase (EC 6.3.4.5); argH (SUB1668): Argininosuccinate lyase (EC 4.3.2.1).
